SSR4 (signal sequence receptor, delta (translocon-associated protein delta))
Signalling relations curated in SPIKE. Organism: Homo sapiens.

- Downstream: SSR4 regulates (effect not stated) SOD1. Extracted automatically from Kegg XML filespath:hsa05030
- Interacts with: PHLDA3 (Y2H) [PMID 17145710, 17353931]; TNFRSF1B (Y2H) [PMID 14743216, 17145710]; TNFRSF1A (Y2H) [PMID 14743216, 17145710]; EIF1B (Y2H) [PMID 17145710]; PTP4A3 (Y2H) [PMID 17145710, 17353931]; CASP4 (Y2H) [PMID 17145710]; WRAP73 (Y2H) [PMID 17145710, 17353931]; RIOK3 (Y2H) [PMID 17145710, 17353931]; RAB5IF (Y2H) [PMID 17145710, 17353931]; PRKAB1 (Y2H) [PMID 17145710, 17353931]; HLA-A (Y2H) [PMID 17145710, 17353931]; SSR1 (IP) [PMID 17380188]; HECW1 (IP) [PMID 16713569]; TSC22D1 (Y2H) [PMID 17145710, 17353931]; ARF6 (Y2H) [PMID 17145710]; GIPC1 (Y2H) [PMID 17145710, 17353931]; MAP3K1 (Y2H) [PMID 14743216, 17145710]; TMBIM4 (Y2H) [PMID 17145710, 17353931]; ZNG1A (Y2H) [PMID 17145710]; TNFRSF14 (Y2H) [PMID 17145710, 17353931]